Integrated multi-omics framework in aquatic toxicology: pathway from molecular perturbations to phenotypic responses
Application of Multi-Omics Techniques in Aquatic Ecotoxicology: A Review. Boyang Li, et al. Toxics. 2025 Aug;13(8). PMC12389999, F1

Integrated multi-omics framework in aquatic toxicology: pathway from molecular perturbations to phenotypic responses. Pollutants elicit toxicity through sequential molecular perturbations along the central dogma axis—from genomic alterations to metabolic dysregulation—culminating in adverse phenotypic outcomes. This cascade is interrogated by layer-specific omics technologies: genomics identifies toxicity-associated genetic variants and host–microbiome dynamics; transcriptomics pinpoints differentially expressed genes responsive to contaminant exposure; proteomics screens mechanistic biomarkers and characterizes functional protein networks; and metabolomics ultimately delineates biochemical pathway disruptions underlying toxic effects
